Tromethamine
Bos taurus, Comparative Toxicogenomics Database, MeSH D014325

Interactions in context:
- Tromethamine inhibits the reaction [Acrolein affects the metabolism of ALB protein] (PMID 14565760)
